PHB2: pathway-derived functional interactions
Reactome functional interaction network. Organism: Homo sapiens.

PHB2 acts on [catalysis, same complex, shared input] SMDT1.
PHB2 inhibits (-) [inhibition] DELE1, OMA1.
PHB2 is acted on by [activation, same complex, shared input] ESR1.
PHB2 is acted on by [catalysis] PMPCA, PMPCB.
PHB2 is acted on by [expression control] BCLAF1.
PHB2 is functionally linked, without direction, to [same complex] AFG3L2, MAIP1, PHB1, SPG7, STOML2.